# hydroxylamine:ubiquinone oxidoreductase
KEGG reaction R08757
Also called: hydroxylamine oxidase

Equation
Hydroxylamine + 2 Ubiquinone + H2O <=> Nitrite + 2 Ubiquinol

Compounds
- H2O (C00001, H2O)
- Nitrite (C00088, HNO2)
- Hydroxylamine (C00192, NH3O)
- Ubiquinol (C00390, C14H20O4(C5H8)n)
- Ubiquinone (C00399, C14H18O4(C5H8)n)

Substrate-product pairs
- Ubiquinol / Ubiquinone (RC00061)
- Nitrite / Hydroxylamine (RC00383)

Comment
- a part of multi-step reaction (see R00793, R08757+R02161+R00081)
- ubiquinol is also oxidezed by ammonia monooxygenase (see R00148) or NADH dehydrogenase (see R02163) in nitrification
